AMP biosynthesis via de novo pathway in Methylocella silvestris (strain DSM 15510 / CIP 108128 / LMG 27833 / NCIMB 13906 / BL2)

Class: Purine metabolism

Sub-pathway: AMP from IMP
Step 1 of 2: Adenylosuccinate synthetase, gene purA (Msil_1007), UniProt B8EK29, EC 6.3.4.4
  IMP + L-aspartate + GTP = N(6)-(1,2-dicarboxyethyl)-AMP + GDP + phosphate + 2 H(+) [RHEA:15753]
  Cofactors: Mg(2+)
  Location: Cytoplasm
  Function: Plays an important role in the de novo pathway of purine nucleotide biosynthesis. Catalyzes the first committed step in the biosynthesis of AMP from IMP.
  Evidence for the pathway: by sequence model
